# INS
Type: protein
Organism: Homo sapiens
Identifier: P01308
Protein name: Insulin

Curated causal relations that act on it:
- RAPGEF4 (Rap guanine nucleotide exchange factor 4) up-regulates the quantity of INS by relocalization.
  Evidence (PMID 24843404; Homo sapiens, pancreatic beta cell): Activation of EPAC2 has recently been shown to increase the density of insulin‐containing granules near the plasma membrane, facilitating insulin secretion from the β cells
- calcium(2+) (small molecule) up-regulates the quantity of INS by relocalization.
  Evidence (PMID 24843404; Homo sapiens, pancreatic beta cell): The increased Ca2+ concentrations eventually trigger fusion of insulin‐containing granules with the plasma membrane and insulin secretion from the β cells. Increased Ca2+ levels also promote transcription of the proinsulin gene, thereby increasing the insulin content of the β cell. Activation of EPAC2 has been shown to increase the density of insulin‐containing granules near the plasma membrane to potentiate insulin secretion from the β cell.
- CDX2 (Homeobox protein CDX-2) increases the expression of INS by transcriptional regulation (indirect).
  Evidence (PMID 12783165; Homo sapiens, BHK-21 cell): In the heterologous cell line BHK-21, Pdx1 inhibited by 60 to 80% the activation of the alpha-cell specific element G1 conferred by Pax-6 and/or Cdx-2/3. Although Pdx1 could bind three AT-rich motifs within G1, two of which are binding sites for Pax-6 and Cdx-2/3, the affinity of Pdx1 for G1 was much lower as compared to Pax-6. In addition, Pdx1 inhibited Pax-6 mediated activation through G3, to which Pdx1 was unable to bind. Moreover, a mutation impairing DNA binding of Pdx1 had no effect on its inhibition on Cdx-2/3. Since Pdx1 interacts directly with Pax-6 and Cdx-2/3 forming heterodimers, we suggest that Pdx1 inhibits glucagon gene transcription through protein to protein interactions with Pax-6 and Cdx-2/3.
- PDHX (Pyruvate dehydrogenase protein X component, mitochondrial) increases the expression of INS by transcriptional regulation (indirect).
  Evidence (PMID 12783165; Homo sapiens, glucagonoma cell): In glucagonoma cells transduced with a Pdx1-encoding lentiviral vector, insulin gene expression was induced while glucagon mRNA levels were reduced by 50 to 60%.
- PDX1 (Pancreas/duodenum homeobox protein 1) increases the expression of INS by transcriptional regulation.
  Evidence (PMID 11309388; Mus musculus): In conclusion, Pdx1 confers the expression of pancreatic β-cell-specific genes, such as genes encoding insulin, islet amyloid polypeptide, Glut2, and Nkx6.1.
- IDE (Insulin-degrading enzyme) destabilizes INS by cleavage.
  Evidence (PMID 29596046; in vitro): IDE processively degrades insulin by stochastically cutting either chain without breaking disulfide bonds